Metabolic interplay between various ROS generators
Biochemical basis and metabolic interplay of redox regulation. Lixiao Zhang, et al. Redox Biol. 2019 Sep;26:101284. PMC6831867, Fig. 2

Metabolic interplay between various ROS generators. ROS generator interplay is summarized in three major pathways: 1) NOX-ROS promoted Mt-ROS generation. In response to activation signaling, such as AngII, NOX1/2 located in PM/ER/ES can be activated via PKC-induced P47phox phosphorylation. Extracellular O2•- generated from PM-located NOX1/2 can be dismutated by SOD3 to form H2O2 which then diffuses into the cytosol via AQP, while intracellular O2•- generated from ER/ES-located NOX1/2 can be dismutated by SOD1 to form H2O2. 1a) ROS produced by Mt ETC. NOX1/2-derived H2O2 can activate Mt-KATP via PKC-ε signaling, leading to the K+ influx, decrease of Mt membrane potential (ΔΨm), inhibition of Mt complex I (Com I) and finally the increase of Mt O2•- production. 1b) ROS produced by NOX4 in Mt. In certain cell types such as CM and EC, NOX4 isoform is detected at the Mt. Increase expression of NOX4 by activation signaling such as AngII/Gαq pathway can directly contribute to the increase of Mt ROS. 2) Mt-ROS activated NOX-ROS generation. In Mt, O2•- generated by Com I is mainly released to Mt matrix and dismutated by SOD2 to H2O2, while O2•- generated by Com III can be released to either Mt matrix or intermembrane space and dismutated by SOD1. A small amount of Mt O2•- can be transported to the cytosol by VDAC directly and then dismutated by SOD1 to form H2O2. Mt-generated H2O2 can be leaked to the cytosol through water channel aquaporin (AQP). Mt-derived H2O2 then further activates NADPH oxidase by two pathways: 2a) The p47phox phosphorylation via activating PKC/cSrc; 2b) The increased expression of P22phox/NOX1/2/4 probably via c-Src activation. 3) NOX/Mt-ROS regulated eNOS/XR-ROS. Cytosolic O2•- from Mt or NADPH oxidase can react with NO to form ONOO−, resulting in eNOS uncoupling via depletion of BH4, or XR to XO transformation via oxidation of critical thiols in Cys535/992. O2•- is generated by XO and uncoupled eNOS. Abbreviation: AngII, Angiotensin II; AT1R, Angiotensin II receptor type 1; AQP, Aquaporin; BH2, dihydrobiopterin; BH4, Tetrahydrobiopterin; eNOS, Endothelial nitric oxide synthase; ER, Endoplasmic reticulum; ES, Endosome; ETC, Electron transportation chain; H2O2, hydrogen peroxide; Mt-KATP, Mitochondrial adenosine triphosphate (ATP)-sensitive potassium channel; NO, nitric oxide; NOX, NADPH oxidase; ONOO−, Peroxynitrite; p-P47phox, phosphorylated P47phox; PKC-ε, PKC-epsilon; PM, plasma membrane; SOD, Superoxide dismutase; U-eNOS, uncoupled eNOS; VSMC, Vascular smooth muscle cells; VDAC, Voltage-dependent anion channel; XO, Xanthine oxidase; XR, Xanthine reductase; ΔΨm, Mitochondria membrane potential.

Text mining of the figure suggests these Homo sapiens genes: SOD3, NOX1, SOD1, NOX4, SOD2
